a cis-delta15-C34:1-[acp] (cpd28450) in ModelSEED biochemistry

formula C48H90N3O9PR2S, charge 0; SMILES *[NH2+][C@@H](COP(=O)([O-])OCC(C)(C)[C@@H](O)C(=O)NCCC(=O)NCCSC(=O)CCCCCCCCCCCCC/C=C\CCCCCCCCCCCCCCCCCC)C(*)=O

Synonyms: cis-delta15-gheddoyl-ACPs

MetaCyc cis-delta15-gheddoyl-ACPs

Formed in:
- NADH + H+ + a trans-delta2-cis-delta15-C34:2-[acp] <=> NAD + a cis-delta15-C34:1-[acp] (rxn26645, EC 1.3.1.10)
Consumed in:
- Malonyl-acyl-carrierprotein- + a cis-delta15-C34:1-[acp] <=> CO2 + Holo-ACP-Synthases + a cis-delta17-3-oxo-C36:1-[acp] (rxn26706, EC 2.3.1.41)
- Malonyl-acyl-carrierprotein- + a cis-delta15-C34:1-[acp] <=> CO2 + ACP + a cis-delta17-3-oxo-C36:1-[acp] (rxn44191)